Organism: Homo sapiens
Source: CORUM
Cell line: HEK293T cells
Purification: coimmunoprecipitation
Reference: PMID 15972957

Subunits (2):
- TSC1 (TSC complex subunit 1): Hamartin
- TSC2 (TSC complex subunit 2): Tuberin

Complex: TSC1-TSC2 complex
GSK3 phosphorylates TSC1 and mediates TSC1-TSC2 interaction. TSC1/TSC2 complex associated with GSK3 and Axin promotes beta-catenin degradation to inhibit Wnt-stimulated TCF/LEF-dependent transcription (PMID:15972957). TSC1 and TSC2 form a functional complex and inhibit the phosphorylation of S6K and 4EBP1, two key regulators of translation (PMID:14651849).
Functions: regulation of translation; mRNA transcription; regulation of Wnt signaling pathway; TSC1-TSC2 complex; regulation of phosphorylation; beta-catenin destruction complex binding
Disease: Angiomyolipomas (AML), Lymphangioleiomyomatosis (LAM);Mutations in either the TSC1 or TSC2 tumor suppressor gene are responsible for Tuberous Sclerosis Complex (PMID:14651849)
